Isopentenyl diphosphate biosynthesis via DXP pathway in Escherichia coli (strain SMS-3-5 / SECEC)

Class: Isoprenoid biosynthesis

Sub-pathway: isopentenyl diphosphate from 1-deoxy-D-xylulose 5-phosphate
Step 2 of 6: 2-C-methyl-D-erythritol 4-phosphate cytidylyltransferase, gene ispD (EcSMS35_2872), UniProt B1LQ67, EC 2.7.7.60
  2-C-methyl-D-erythritol 4-phosphate + CTP + H(+) = 4-CDP-2-C-methyl-D-erythritol + diphosphate [RHEA:13429]
  Evidence for the pathway: by sequence model
Step 3 of 6: 4-diphosphocytidyl-2-C-methyl-D-erythritol kinase, gene ispE (EcSMS35_1934), UniProt B1LH92, EC 2.7.1.148
  4-CDP-2-C-methyl-D-erythritol + ATP = 4-CDP-2-C-methyl-D-erythritol 2-phosphate + ADP + H(+) [RHEA:18437]
  Evidence for the pathway: by sequence model
Step 4 of 6: 2-C-methyl-D-erythritol 2,4-cyclodiphosphate synthase, gene ispF (EcSMS35_2871), UniProt B1LQ66, EC 4.6.1.12
  4-CDP-2-C-methyl-D-erythritol 2-phosphate = 2-C-methyl-D-erythritol 2,4-cyclic diphosphate + CMP [RHEA:23864]
  Cofactors: a divalent metal cation
  Function: Involved in the biosynthesis of isopentenyl diphosphate (IPP) and dimethylallyl diphosphate (DMAPP), two major building blocks of isoprenoid compounds. Catalyzes the conversion of 4-diphosphocytidyl-2-C-methyl-D-erythritol 2-phosphate (CDP-ME2P) to 2-C-methyl-D-erythritol 2,4-cyclodiphosphate (ME-CPP) with a corresponding release of cytidine 5-monophosphate (CMP).
  Evidence for the pathway: by sequence model
Step 5 of 6: 4-hydroxy-3-methylbut-2-en-1-yl diphosphate synthase (flavodoxin), gene ispG (EcSMS35_2667), UniProt B1LNH0, EC 1.17.7.3
  (2E)-4-hydroxy-3-methylbut-2-enyl diphosphate + oxidized [flavodoxin] + H2O + 2 H(+) = 2-C-methyl-D-erythritol 2,4-cyclic diphosphate + reduced [flavodoxin] [RHEA:43604]
  Cofactors: [4Fe-4S] cluster
  Evidence for the pathway: by sequence model
Step 6 of 6: 4-hydroxy-3-methylbut-2-enyl diphosphate reductase, gene ispH (EcSMS35_0027), UniProt B1LFV9, EC 1.17.7.4
  isopentenyl diphosphate + 2 oxidized [2Fe-2S]-[ferredoxin] + H2O = (2E)-4-hydroxy-3-methylbut-2-enyl diphosphate + 2 reduced [2Fe-2S]-[ferredoxin] + 2 H(+) [RHEA:24488]
  dimethylallyl diphosphate + 2 oxidized [2Fe-2S]-[ferredoxin] + H2O = (2E)-4-hydroxy-3-methylbut-2-enyl diphosphate + 2 reduced [2Fe-2S]-[ferredoxin] + 2 H(+) [RHEA:24825]
  Cofactors: [4Fe-4S] cluster
  Function: Catalyzes the conversion of 1-hydroxy-2-methyl-2-(E)-butenyl 4-diphosphate (HMBPP) into a mixture of isopentenyl diphosphate (IPP) and dimethylallyl diphosphate (DMAPP). Acts in the terminal step of the DOXP/MEP pathway for isoprenoid precursor biosynthesis.
  Evidence for the pathway: by sequence model
